# AGT signalling
Organism: Homo sapiens
Source: CellChatDB v2

Ligand -> receptor pairs (+ joins subunits):
AGT -> AGTR1 (secreted signaling; KEGG: hsa04080)
AGT -> MAS1 (secreted signaling; KEGG: hsa04080)
AGT -> AGTR2 (secreted signaling; PMID 20606419)

Ligand-side genes: AGT (Angiotensinogen)
Receptor genes: AGTR1 (Type-1 angiotensin II receptor); AGTR2 (Type-2 angiotensin II receptor); MAS1 (Proto-oncogene Mas)